Organism: Caenorhabditis elegans

Components:
1. zfp-1 (Zinc finger protein zfp-1, UniProt P34447)
2. dot-1.1 (Histone-lysine N-methyltransferase, H3 lysine-79 specific, UniProt Q6AW06)

EC: 2.1.1.43
Rhea reactions: RHEA:60328
Evidence: physical interaction evidence used in manual assertion (ECO:0000353); intact:EBI-21396671
References: PMID 23806335

Complex: ZFP-1(AF10)/DOT-1 complex
Complex Portal accession: CPX-4127
Also called: zfp-1-dot-1.1 complex

Histone methylation complex which preferentially methylates 'Lys-79' of histone H3 to modulate transcription. Part of a negative feedback mechanism opposing H2B ubiquitination and contributing to the pausing of transcription elongation by RNA polymerase II that occurs on essential genes widely expressed during development.

Gene Ontology: histone methyltransferase complex (GO:0035097); chromosome (GO:0005694); chromatin binding (GO:0003682); methyltransferase activity (GO:0008168); regulation of transcription by RNA polymerase II (GO:0006357)